Caption: Summary of the role of selected olive oil components in T2DM progression. Specific components of olive oil, notably oleate, and hydroxytyrosol, inhibit the progression of type 2 diabetes mellitus (T2DM) by addressing essential risk factors like β-cell dysfunction, insulin resistance, and persistent hyperglycemia. These compounds decrease inflammation and combat oxidative stress, which are key factors in developing T2DM, and enhance insulin sensitivity by activating insulin signaling pathways. Components of olive oil protect pancreatic β-cells and improve glucose metabolism, slowing the evolution of T2DM and promoting better metabolic health
Paper: Impact of Olive Oil Components on the Expression of Genes Related to Type 2 Diabetes Mellitus. Camelia Munteanu, et al. Nutrients. 2025 Feb;17(3). PMC11820997, F4
Pathway figure: The role of selected olive oil components in T2DM progression
